Reaction: H(+) [side 1] + ADP [side 1] + 11-deoxycortisol [side 2] + phosphate [side 1] = ATP [side 1] + 11-deoxycortisol [side 1] + H2O [side 1]
Mass and charge balanced. Transport between compartments.
Compounds:
- H(+) (MNXM1; mnx:PROTON), H, charge 1, SMILES [H+]
- ADP (MNXM40333; chebi:456216), C10H12N5O10P2, charge -3, SMILES NC1=NC=NC2=C1N=CN2[C@@H]1O[C@H](COP(=O)([O-])OP(=O)([O-])[O-])[C@@H](O)[C@H]1O
- 11-deoxycortisol (MNXM728289; chebi:28324), C21H30O4, charge 0, SMILES C[C@]12CCC(=O)C=C1CC[C@@H]1[C@@H]2CC[C@@]2(C)[C@H]1CC[C@]2(O)C(=O)CO
- phosphate (MNXM9; chebi:43474), HO4P, charge -2, SMILES [H]OP(=O)([O-])[O-]
- ATP (MNXM3; chebi:30616), C10H12N5O13P3, charge -4, SMILES NC1=NC=NC2=C1N=CN2[C@@H]1O[C@H](COP(=O)([O-])OP(=O)([O-])OP(=O)([O-])[O-])[C@@H](O)[C@H]1O
- H2O (WATER; mnx:WATER), H2O, charge 0, SMILES [H]O[H]

The same reaction in each source database:
- BiGG: ADP C10H12N5O10P2 [cytosol] + H+ [cytosol] + Phosphate [cytosol] + 11docrtsl c [extracellular] = ATP C10H12N5O13P3 [cytosol] + H2O H2O [cytosol] + 11docrtsl c [cytosol]
- VMH: 11-deoxycortisol [cytosol] + Water [cytosol] + ATP [cytosol] => h [cytosol] + ADP [cytosol] + hydrogenphosphate [cytosol] + 11-deoxycortisol [extracellular]

Names: Transport of 11-Deoxycortisol, Extracellular

Source identifiers: BiGG 11DOCRTSLte, VMH 11DOCRTSLte
MetaNetX MNXR153754
